cysteine synthase (Cysteine synthase B, cysM, UniProt P16703)

Organism: Escherichia coli K-12
EC: 2.5.1.47
Copies in the complex: 2

Function
Involved in cysteine biosynthetic process from serine. Two cysteine synthase enzymes are found. Both catalyze the same reaction. Cysteine synthase B can also use thiosulfate in place of sulfide to give cysteine thiosulfonate as a product.

Reactions catalysed
O-Acetylserine => Hydrogen Ion + Acetic acid + L-Cysteine
O-Acetylserine + Hydrogen sulfide => Hydrogen Ion + Acetic acid + L-Cysteine